HSD11B1 (hydroxysteroid (11-beta) dehydrogenase 1)
Signalling relations curated in SPIKE. Organism: Homo sapiens.

Interacts with: ATP6V0D1 (IP) [PMID 16713569]